# GUCY1B2
Organism: Homo sapiens
Protein name: Putative guanylate cyclase soluble subunit beta-2

Ligands in cell-cell communication lists:
Carbon monoxide: listed by MEBOCOST, MetaLinksDB; metabolite enzyme; metabolite activation
CO (made or released through HMOX1+HMOX2): listed by NeuronChatDB; Gas
NO (made or released through NOS1+NOS2+NOS3): listed by NeuronChatDB; Gas
Nitric oxide: listed by MEBOCOST; metabolite enzyme